Compound: 11-Methoxy-vinorine
KEGG compound C12073

[Properties]
  Formula: C22H24N2O3
  Exact mass: 364.1787
  Mol weight: 364.4376

[Cross-references]
  PubChem: 14225
  ChEBI: 29462
  NIKKAJI: J2.780.232J
